Compound: (R)-3-(3,4-Dihydroxyphenyl)lactate
KEGG compound C22038

Properties
- Formula: C9H10O5
- Exact mass: 198.0528
- Mol weight: 198.17

Reactions
- (R)-3-(3,4-Dihydroxyphenyl)lactate + NAD+ <=> 3-(3,4-Dihydroxyphenyl)pyruvate + NADH + H+ (R03373, EC 1.1.1.237)
- Caffeoyl-CoA + (R)-3-(3,4-Dihydroxyphenyl)lactate <=> CoA + Rosmarinate (R03374, EC 2.3.1.140)
- 3,4-Dihydroxyphenylpropanoate <=> (R)-3-(3,4-Dihydroxyphenyl)lactate (R08847)
- (R)-3-(3,4-Dihydroxyphenyl)lactate + NADP+ <=> 3-(3,4-Dihydroxyphenyl)pyruvate + NADPH + H+ (R12252, EC 1.1.1.237)

Pathways
- Tyrosine metabolism (map00350)
- Metabolic pathways (map01100)

Cross-references
- CAS: 76822-21-4
- PubChem: 384585098
- PDB-CCD: TO9[PDBj]
